Niclosamide
Rattus norvegicus, Comparative Toxicogenomics Database, MeSH D009534

Niclosamide results in decreased expression of mRNA:
- Bcl9, Ccnd1, Met, Mmp7 (PMID 27338550)

Niclosamide affects the localization of protein:
- Jun (PMID 27338550)

Niclosamide results in increased expression of mRNA:
- Jun (PMID 27338550)

Interactions in context:
- Niclosamide inhibits the reaction [Thioacetamide results in increased expression of AFP protein] (PMID 32961231)
- Poloxamer promotes the reaction [Niclosamide inhibits the reaction [Thioacetamide results in increased expression of AFP protein]] (PMID 32961231)
- Niclosamide inhibits the reaction [Thioacetamide results in decreased expression of CASP3 mRNA] (PMID 32961231)
- Poloxamer promotes the reaction [Niclosamide inhibits the reaction [Thioacetamide results in decreased expression of CASP3 mRNA]] (PMID 32961231)
- Niclosamide inhibits the reaction [TGFB1 protein results in increased expression of CCL2 mRNA] (PMID 28318631)
- Niclosamide inhibits the reaction [TGFB1 protein results in increased expression of CCL20 mRNA] (PMID 28318631)
- Niclosamide inhibits the reaction [Epinephrine results in increased expression of CCND1 mRNA] (PMID 26964897)
- Niclosamide inhibits the reaction [GCG protein results in increased expression of CCND1 mRNA] (PMID 26964897)
- Niclosamide inhibits the reaction [GCG protein results in increased expression of CCND1 protein] (PMID 26964897)
- Niclosamide inhibits the reaction [Thioacetamide results in increased expression of CCND1 mRNA] (PMID 32961231)
- Niclosamide inhibits the reaction [Thioacetamide results in increased expression of CCND1 protein] (PMID 32961231)
- Poloxamer promotes the reaction [Niclosamide inhibits the reaction [Thioacetamide results in increased expression of CCND1 mRNA]] (PMID 32961231)
- Poloxamer promotes the reaction [Niclosamide inhibits the reaction [Thioacetamide results in increased expression of CCND1 protein]] (PMID 32961231)
- Niclosamide inhibits the reaction [Epinephrine results in increased phosphorylation of CTNNB1 protein] (PMID 26964897)
- Niclosamide inhibits the reaction [GCG protein results in increased phosphorylation of CTNNB1 protein] (PMID 26964897)
- Niclosamide inhibits the reaction [Thioacetamide results in increased expression of CTNNB1 protein] (PMID 32961231)
- Poloxamer promotes the reaction [Niclosamide inhibits the reaction [Thioacetamide results in increased expression of CTNNB1 protein]] (PMID 32961231)
- Niclosamide inhibits the reaction [Thioacetamide results in increased expression of DVL2 mRNA] (PMID 32961231)
- Poloxamer promotes the reaction [Niclosamide inhibits the reaction [Thioacetamide results in increased expression of DVL2 mRNA]] (PMID 32961231)
- Niclosamide inhibits the reaction [TGFB1 protein results in increased expression of FAS mRNA] (PMID 28318631)
- Niclosamide inhibits the reaction [GCG protein results in increased abundance of Cyclic AMP] (PMID 26964897)
- Niclosamide inhibits the reaction [GCG protein results in increased expression of MYC mRNA] (PMID 26964897)
- Niclosamide inhibits the reaction [TGFB1 protein results in increased expression of HES1 mRNA] (PMID 28318631)
- Niclosamide inhibits the reaction [Thioacetamide results in increased expression of HES1 mRNA] (PMID 32961231)
- Poloxamer promotes the reaction [Niclosamide inhibits the reaction [Thioacetamide results in increased expression of HES1 mRNA]] (PMID 32961231)
- Niclosamide inhibits the reaction [TGFB1 protein results in increased expression of HEY1 mRNA] (PMID 28318631)
- Niclosamide inhibits the reaction [TGFB1 protein results in increased expression of HEY2 mRNA] (PMID 28318631)
- Niclosamide inhibits the reaction [TGFB1 protein results in increased expression of HIPK2 mRNA] (PMID 28318631)
- Niclosamide inhibits the reaction [TGFB1 protein results in increased expression of HIPK2 protein] (PMID 28318631)
- Niclosamide inhibits the reaction [TGFB1 protein results in increased expression of ICAM1 mRNA] (PMID 28318631)
- Niclosamide inhibits the reaction [Thioacetamide results in increased expression of LRP5 mRNA] (PMID 32961231)
- Poloxamer promotes the reaction [Niclosamide inhibits the reaction [Thioacetamide results in increased expression of LRP5 mRNA]] (PMID 32961231)
- Niclosamide inhibits the reaction [Thioacetamide results in increased expression of LRP6 mRNA] (PMID 32961231)
- Poloxamer promotes the reaction [Niclosamide inhibits the reaction [Thioacetamide results in increased expression of LRP6 mRNA]] (PMID 32961231)
- Niclosamide inhibits the reaction [TGFB1 protein results in increased expression of MMP7 mRNA] (PMID 28318631)
- Niclosamide inhibits the reaction [Thioacetamide results in increased expression of NOTCH1 mRNA] (PMID 32961231)
- Poloxamer promotes the reaction [Niclosamide inhibits the reaction [Thioacetamide results in increased expression of NOTCH1 mRNA]] (PMID 32961231)
- Niclosamide inhibits the reaction [TGFB1 protein results in increased expression of RELA protein modified form] (PMID 28318631)
- Niclosamide inhibits the reaction [TGFB1 protein results in increased expression of SERPINE2 mRNA] (PMID 28318631)
- Niclosamide inhibits the reaction [SLC5A5 protein results in increased uptake of Iodides] (PMID 32065294)
- Niclosamide inhibits the reaction [TGFB1 protein results in increased phosphorylation of SMAD3 protein] (PMID 28318631)
- Niclosamide inhibits the reaction [TGFB1 protein results in increased expression of SNAI1 mRNA] (PMID 28318631)
- Niclosamide inhibits the reaction [Thioacetamide results in increased expression of WNT3A mRNA] (PMID 32961231)
- Poloxamer promotes the reaction [Niclosamide inhibits the reaction [Thioacetamide results in increased expression of WNT3A mRNA]] (PMID 32961231)

Effects on cell and tissue processes:
- Niclosamide affects excretion, in Urine (PMID 38280639)
- [Niclosamide affects excretion] which results in decreased abundance of Furosemide, in Urine (PMID 38280639)
- [Niclosamide affects excretion] which results in decreased abundance of Metformin, in Urine (PMID 38280639)
- Niclosamide results in decreased positive regulation of canonical Wnt signaling pathway, in Intestine, Large, Cell Line, Tumor (PMID 27338550)
- Niclosamide results in decreased positive regulation of cell population proliferation, in Intestine, Large, Cell Line, Tumor (PMID 27338550)
- Niclosamide results in decreased positive regulation of cell population proliferation, in Fibroblasts, Cells, Cultured (PMID 27338550)
- Niclosamide inhibits the reaction [[SLC5A5 protein results in increased positive regulation of iodide transport] which results in increased uptake of Iodides], in Thyroid Gland, Thyroid Epithelial Cells, Cell Line (PMID 32065294)
- [Niclosamide results in increased positive regulation of non-canonical Wnt signaling pathway] which affects the localization of JUN protein, in Intestine, Large, Cell Line, Tumor (PMID 27338550)
- Niclosamide results in increased positive regulation of protein import into nucleus, in Intestine, Large, Cell Line, Tumor (PMID 27338550)
- [Niclosamide results in increased positive regulation of protein import into nucleus] which affects the localization of JUN protein, in Intestine, Large, Cell Line, Tumor (PMID 27338550)
- [Poloxamer results in increased positive regulation of response to drug] which results in increased susceptibility to Niclosamide, in Liver (PMID 32961231)
